EGR3: pathway-derived functional interactions
Reactome functional interaction network. Organism: Homo sapiens.

EGR3 acts on [expression control] CD69, SPINT1.
EGR3 inhibits (-) and is acted on by [activation, inhibition, same reaction] FOS.
EGR3 inhibits (-) and is acted on by [activation, inhibition] JUN, NFATC1, NFATC2, NFATC3.
EGR3 is acted on by [expression control, same reaction] SRF.
EGR3 is acted on by [expression control] TCF7L2.
EGR3 is functionally linked, without direction, to [same reaction] CREB1, FOSB, FOSL1, JUNB, JUND, MEF2D.